Ligand: Cortisol
Organism: Mus musculus

Receptors in cell-cell communication lists:
1. Nr3c1 (Glucocorticoid receptor): listed by MEBOCOST; metabolite nuclear receptor